Pathway figure: F ig . 2.Mϕ regulation of PMN chemotaxis
Paper: CELL—CELL INTERACTION MECHANISMS IN ACUTE LUNG INJURY. Huiting Zhou, et al. Shock. ;55(2):167-176. PMC8185986, F2
Possible Homo sapiens genes, matched automatically to the figure's text: CXCR2, GRK2, GRK5, TLR4

Caption: Mϕ-derived chemokine MIP-2 binding to CXCR2 induces PMN migration as well as GRK2 and GRK5 expression through PI3Kγ signaling. Increased GRK2 and GRK5 expression results in chemokine receptor internalization and desensitization, thereby negatively regulating PMN migration. Thus, PI3Kγ-activated signaling is postulated to be a feedback mechanism regulating PMN migration. LPS acting through the TLR4 signaling pathway transcriptionally downregulates expression of GRK2 and GRK5 in response to MIP-2. This decreases chemokine receptor desensitization by preventing CXCR2 internalization and thus augments PMN migration. MEK kinase is involved in mediating the cross-talk between TLR4 and chemokine receptors. (Dashed lines show inhibitory signals).
